Kinetic measurements of one enzymatic reaction
Bacillus subtilis: UMP kinase (EC 2.7.4.22), pyrH (O31749). Source: UMP kinase from the Gram-positive bacterium Bacillus subtilis is strongly dependent on GTP for optimal activity (PMID 12869195).
  forward direction; activated by GTP; recombinant; pH 7.4, 30 °C; concentration(ATP) 0.002 M, concentration(6-Azauridine 5'-phosphate) 2e-05 to 0.002 M, Km(6-Azauridine 5'-phosphate) 0.00014 M, concentration(GTP) 0.0005 M, Vmax 1e-05 mol s^-1 g^-1
Escherichia coli: UMP kinase (EC 2.7.4.22), pyrH (P0A7E9). Source: UMP kinase from the Gram-positive bacterium Bacillus subtilis is strongly dependent on GTP for optimal activity (PMID 12869195).
  forward direction; activated by GTP; pH 7.4, 30 °C; Km(6-Azauridine 5'-phosphate) 0.00071 M, concentration(ATP) 0.002 M, concentration(6-Azauridine 5'-phosphate) 2e-05 to 0.002 M, concentration(GTP) 0.0005 M, Vmax 0.001117 mol s^-1 g^-1

Reaction: ATP + 6-Azauridine 5'-phosphate <-> ADP + 6-Azauridine 5'-diphosphate (SABIO-RK)